IDO1 (indoleamine 2,3-dioxygenase 1)
Signalling relations curated in SPIKE. Organism: Homo sapiens.

Upstream: ISGF3 activates (+) IDO1 by transcription regulation [Sotero-Esteva 2000, PMID 10926204]
Interacts with: PPP1R16A (IP) [PMID 16169070]; DDX24 (IP) [PMID 16169070]